Metabolic and taxonomic insights into the Gram-negative natural rubber degrading bacterium Steroidobacter cummioxidans sp. nov., strain 35Y
Metabolic and taxonomic insights into the Gram-negative natural rubber degrading bacterium Steroidobacter cummioxidans sp. nov., strain 35Y. Vikas Sharma, et al. PLoS One. 2018;13(5):e0197448. PMC5979037, F2

The pathway comprises of five steps: (1) biosynthesis of rubber oxygenases and extracellular oxidative cleavage of polyisoprene chains, (2) import of oligoisoprenes, (3) β-oxidation, (4) acetyl-CoA and propionyl-CoA metabolism, and (5) anaplerotic reactions and gluconeogenesis. RoxA: Rubber oxygenase A, RoxB: Rubber oxygenase B, ODTD: 12-oxo-4,8-dimethyltrideca-4,8-diene-1-al, Mce: Mammalian cell entry protein, Mla: An ABC transport system that maintains lipid asymmetry, TBDRs: TonB-dependent outer membrane receptors, FACS: fatty acyl coenzyme A (CoA) synthetase: FadL: It encodes outer membrane proteins/ transporters involved in long-chain fatty acid, TCA: Tricarboxylic acid cycle, PEP: Phosphoenolpyruvate.
